Organism: Variovorax paradoxus S110
Source: RegPrecise 3
Regulator type: Transcription factor
Size: 1 genes in 1 operons
Method: comparative genomics reconstruction; positions are relative to the first gene's start codon

Regulated operons:
Operon PF00583
  Site: CGTGGCACCAT-(13)-CGTGGCGCTTC-(2)-GTGGCGCCACG at -117 (score 13.3)
  PF00583 (Vapar_3857): GCN5-related N-acetyltransferase (GNAT) domain

Regulon: PdxW regulon
Biological process: Pyridoxine/pyridoxal homeostasis
Effector: Pyridoxal-5-phosphate
Regulator family: GntR/MocR
Regulator locus tag: Vapar_3858
Regulog: PdxW - Comamonadaceae
